Risedronic Acid
Mus musculus, Comparative Toxicogenomics Database, MeSH D000068296

Risedronic Acid results in decreased prenylation of protein:
- Hras (PMID 9556058)
- Rap1a (PMID 16675582)

Risedronic Acid results in increased phosphorylation of protein:
- Mapk1, Mapk3 (PMID 18751388)

Risedronic Acid results in decreased geranoylation of protein:
- Rac1 (PMID 16734383)

Interactions in context:
- Risedronic Acid results in increased abundance of [Guanosine Triphosphate binds to CDC42 protein] (PMID 16734383)
- Risedronic Acid promotes the reaction [CSF1 protein results in increased abundance of [Guanosine Triphosphate binds to RAC1 protein]] (PMID 16734383)
- Risedronic Acid results in increased abundance of [Guanosine Triphosphate binds to RAC1 protein] (PMID 16734383)
- Risedronic Acid results in increased abundance of [Guanosine Triphosphate binds to RHOA protein] (PMID 16734383)

Effects on cell and tissue processes:
- Risedronic Acid results in increased apoptotic DNA fragmentation, in Osteocytes, Cell Line, Tumor (PMID 18751388)
- Risedronic Acid results in increased apoptotic process, in Macrophages, Cell Line (PMID 16734383)
- Risedronic Acid results in increased apoptotic process, in Osteocytes, Cell Line, Tumor (PMID 18751388)
- SB 203580 promotes the reaction [Risedronic Acid results in increased apoptotic process], in Macrophages, Cell Line (PMID 16734383)
- Risedronic Acid results in decreased cell population proliferation, in Osteocytes, Cell Line, Tumor (PMID 18751388)
- Risedronic Acid results in increased MAPK cascade, in Macrophages, Cell Line (PMID 16734383)
- Risedronic Acid results in decreased protein prenylation, in Macrophages (PMID 9556058)
